Pathway figure: Network of differentially expressed genes in HMGA1 transgenics at 12 months (nonparametric approach)
Paper: HMGA1 drives stem cell, inflammatory pathway, and cell cycle progression genes during lymphoid tumorigenesis. Andrew Schuldenfrei, et al. BMC Genomics. 2011;12:549-549. PMC3245506, F4
Text mining of the figure suggests these Homo sapiens genes: TFPI, TXNRD1, IL18R1, HMMR, GAD1, TPX2, UNC5CL, ST18, KPNA3, KPNA1, HMGA1, MB, ICOSLG, ST8SIA1, CD5, PDE4B, ITGAL, RASGRP1, IL10, CD200, YWHAQ, HLA-DOB, EBI3

Caption: Network of differentially expressed genes in HMGA1 transgenics at 12 months (nonparametric approach). Using 425 differentially expressed genes as the focus gene set identified from a nonparametric approach and IPA, the highest-scoring network was Inflammatory Response, Immunological Disease, and Neurological Disease (score = 44). Colors, arrows, lines and abbreviations are described under Figure 1.
